# References for The African Swine Fever Virus (ASFV) Fusion Protein pE199L (ASFV-FP) Family (TC 1.G.23)

Matamoros, T., A. Alejo, J.M. Rodríguez, B. Hernáez, M. Guerra, A. Fraile-Ramos, and G. Andrés. (2020). African Swine Fever Virus Protein pE199L Mediates Virus Entry by Enabling Membrane Fusion and Core Penetration. mBio 11:.